Heme O biosynthesis in Salmonella typhimurium (strain LT2 / SGSC1412 / ATCC 700720)

Class: Porphyrin-containing compound metabolism

Sub-pathway: heme O from protoheme
Step 1 of 1: Protoheme IX farnesyltransferase, gene cyoE (STM0439), UniProt Q8ZRC4, EC 2.5.1.141
  heme b + (2E,6E)-farnesyl diphosphate + H2O = Fe(II)-heme o + diphosphate [RHEA:28070]
  Location: Cell inner membrane; Multi-pass membrane protein
  Function: Converts heme B (protoheme IX) to heme O by substitution of the vinyl group on carbon 2 of heme B porphyrin ring with a hydroxyethyl farnesyl side group.
  Evidence for the pathway: by sequence model
